(2E,6E)-farnesyl diphosphate + H2O = (-)-alpha-acorenol + diphosphate
Rhea reaction RHEA:66636

Left side:
- (2E,6E)-farnesyl diphosphate [2-trans,6-trans-farnesyl diphosphate(3−)]: CHEBI:175763; formula C15H25O7P2, charge -3; SMILES CC(C)=CCC/C(C)=C/CC/C(C)=C/COP(=O)([O-])OP(=O)([O-])[O-]
- H2O [water]: CHEBI:15377; formula H2O, charge 0; SMILES O
Right side:
- (-)-alpha-acorenol [(−)-α-acorenol]: CHEBI:167324; formula C15H26O, charge 0; SMILES CC1=CC[C@@]2(CC1)[C@H](C)CC[C@H]2C(C)(C)O
- diphosphate [diphosphate(3−)]: CHEBI:33019; formula HO7P2, charge -3; SMILES O=P([O-])([O-])OP(=O)([O-])O
Reaction SMILES (left to right): CC(C)=CCC/C(C)=C/CC/C(C)=C/COP(=O)([O-])OP(=O)([O-])[O-].[H]O[H]>>CC1=CC[C@@]2(CC1)[C@H](C)CC[C@H]2C(C)(C)O.O=P([O-])([O-])OP(=O)([O-])O
Status: approved, chemically balanced.

Enzymes curated in Swiss-Prot (1 proteins, 1 organisms):
- Gibberella fujikuroi (strain CBS 195.34 / IMI 58289 / NRRL A-6831) (Bakanae and foot rot disease fungus) (Fusarium fujikuroi): Ffsc6, Terpene cyclase 6 (S0EGZ9; physiological direction left-to-right; experimental; PMID:23335243)

Literature: PMID:23335243
